Protein: Trim25 (tripartite motif-containing 25)
Species: Mus musculus
Database: PhosphoSitePlus regulatory sites
Protein type: EC 6.3.2.19; EC 6.3.2.n3; Ligase; Nuclear receptor co-regulator; Transcription factor; UBIQUITIN LIGASE; Ubiquitin conjugating system; Ubiquitin ligase
UniProt: Q61510

Modified sites with a known effect (1):
- S12 phosphorylation: NPLAEELsCSVCLEL | function: protein stabilization | process: carcinogenesis, inhibited | PMID 32576271
